One subsystem of Curated model of A. baumannii ATCC 19606 (BioModels MODEL2406250008), a genome-scale metabolic model of Acinetobacter baumannii ATCC 19606 = CIP 70.34 = JCM 6841: 1 reaction and 1 gene.

- 10-Formyltetrahydrofolate + H2O -> Formate + Tetrahydrofolate in the cytoplasm. 10-Formyltetrahydrofolate amidohydrolase (EC 3.5.1.10), encoded by PROKKA_00676.

Subsystem: Glyoxylate and dicarboxylate metabolism; rn00670 One carbon pool by folate